Identification of circRNA–miRNA–mRNA Regulatory Network and Crucial Signaling Pathway Axis Involved in Tetralogy of Fallot
Identification of circRNA–miRNA–mRNA Regulatory Network and Crucial Signaling Pathway Axis Involved in Tetralogy of Fallot. Zunqi Kan, et al. Front Genet. 2022;13:917454. PMC9300927, F6

The view of DEcircRNA-DEmiRNA-DEmRNA regulatory network. The network includes 29 miRNAs, 13 circRNAs, 88 mRNAs and 231 edges. The yellow diamonds represented mRNA, the blue V shape represented miRNA, and the red circles represented circRNA.

Candidate Homo sapiens genes, from OCR of the figure and alias matching: CLCN3, E2F3, LIMK1, PRDM1, FURIN, GPR137B, VLDLR, P4HA2, ZNF385A, MTSS1, NACC2, RAPGEF4, IGF2BP1, KRABD4, LDLR, FBN1, ANKRD33B, TUBB2A, PDCD1, KLHDC3, ITGA11, BACH2, GAS1, SNN, LDHA, KPNA2, PIK3R1, BCL2L11, LITAF, STAT3, RHPN2, CXCR4, STEAP3, RRM2, FBN2, MAP2K3, SOX4, SLC7A11, COL21A1, COL2A1, MKX, ADAMTS9, F3, PTGFRN, TET1, FREM2, TNFRSF11B, ZNF711, AMOTL1, MEGF9, ABHD2, MAP3K10, SOCS3, NREP, LOXL4, AQP4, E2F2, HAS2, RGMA, SPP1
